Regulog: NadQ - Moraxellaceae
Species: Moraxellaceae
Database: RegPrecise 3
Biological process: NAD biosynthesis
Regulator family: NadQ
Regulator type: Transcription factor
Regulation mode: repressor
Genomes: Psychrobacter arcticum 273-4 (4 genes); Psychrobacter sp. PRwf-1 (4 genes)
Most common sites: TTATGCTCAAAATGAGCATAA, TTATGCTCATTTTGAGCATAA, TTATGCTCATTTTGAGTTTAA, TTATACTCAAAATGAGCATAA, TTATGCTCATTTTGAGTATAA, TTATGCTCATAATGAGCATTA

Regulated gene orthologs, most conserved first:
- nadA (Quinolinate synthetase (EC 4.1.99.-)): 2 of 2 genomes (Psyc_0632, PsycPRwf_1964)
- nadB (L-aspartate oxidase (EC 1.4.3.16)): 2 of 2 genomes (Psyc_0631, PsycPRwf_1965)
- nadQ (Transcriptional regulator of NAD metabolism, COG4111 family): 2 of 2 genomes (Psyc_0633, PsycPRwf_1963)
- nadC (Quinolinate phosphoribosyltransferase [decarboxylating] (EC 2.4.2.19)): 2 of 2 genomes (Psyc_0634, PsycPRwf_1962)
